A drug group

Name of this drug group: Volixibat
KEGG drug group DG02830

Members
* D11007  Volixibat (USAN/INN)
* D11006  Volixibat potassium (USAN)
